Level of organisation: Organ
Organ: kidney
Component: process toxicity (Q000633), object kidney (UBERON:0002113), action occurrence
Upstream events: Decreased, Glomerular filtration; Decreased, Renal plasma flow; Decreased, Sodium reabsorption; Decreased, Renal ability to dilute urine; Increase, Cytotoxicity (renal tubular cell); Occurrence, renal proximal tubular necrosis
Downstream events: Increased, Kidney Failure
Taxa (evidence): Sprague-Dawley, human

Name: Occurrence, Kidney toxicity
Key event 814, AOP-Wiki

Part of:
- Kidney dysfunction by decreased thyroid hormone (AOP 128, as adverse outcome)
- Inhibition of mitochondrial DNA polymerase gamma leading to kidney toxicity (AOP 256, as adverse outcome)
- Receptor mediated endocytosis and lysosomal overload leading to kidney toxicity (AOP 257, as adverse outcome)
- Renal protein alkylation leading to kidney toxicity (AOP 258, as adverse outcome)
- Dysregulated prolonged Toll Like Receptor 9 (TLR9) activation leading to Multi Organ Failure involving Acute Respiratory Distress Syndrome (ARDS) (AOP 377, as key event)
- Inhibition of mitochondrial electron transport chain (ETC) complexes leading to kidney toxicity (AOP 437, as adverse outcome)
- Kidney failure induced by inhibition of mitochondrial electron transfer chain through apoptosis, inflammation and oxidative stress pathways (AOP 447, as key event)

How it works:
The kidneys are a crucial site of regulation of divalent cation levels in the plasma through filtration, reabsorption, and concentration (cite). On top of their excretion capabilities, the kidneys are also responsible for the production of hormones crucial for hematologic, cardiovascular, and skeletal muscle homeostasis (Bonventre et al., 2010). Nephrons are the functional units of the kidney and each kidney is made up of approximately 1 million nephrons (Bonventre et al., 2010). The nephrons are vital in reabsorption of these cations where 70% of transport has been shown to occur in the proximal tubule (Barbier et al., 2005). The kidneys are thought to be very susceptible to toxicity due to the increased concentration through their filtering structures with the tubular uptake mechanisms, specifically those of the proximal tubule, magnifying intracellular concentrations (Bonventre et al., 2010; Weber et al., 2017). Commonly, biomarkers like serum creatinine (sCr) and blood urea nitrogen (BUN) are utilized to identify kidney toxicity; however, these markers have been identified as nonspecific to the area of the kidney and slow in identification. Bonventre et al. (2010) has explored other biomarkers that may be used to identify segment specific injury. Proximal tubule injury can be identified using: albumin, RPB, NAG, clusterin, osteopontin, a1-microglobulin, and many others. Glomerulus damage can be identified through urinary Cystatin C, b2-microglobulin, a1-microglobulin, albumin, and more (Bonventre et al., 2010). These biomarkers do show some overlap between regions and can indicate damage to various areas of the nephron, though it is important to note the development of these specific techniques and therefore, the ability to develop more tailored and earlier identifying testing procedures.
Since there are many essential metals for cellular function, there are also many transporters responsible for facilitating ionic entry into the cell and the designated cellular compartment (cite). Some of these transporters are very specific to a given metal and some are more diverse in the metals they handle, therefore, these transporters can facilitate the transport of toxic metals into the cell, often through mimickery exhibited by those metals (Ballatori, 2002). DMT1 (divalent metal transporter 1) is a strong example of such transporters. The introduction of toxic divalent cations (Cd2+, Pb2+, Pt2+, etc.) is highly problematic in the kidneys due to increased toxicity and occupancy of DMT1 limiting the transport of essential trace elements. DMT1 is an essential transport molecule that is highly expressed in the kidneys, and is responsible for transport of essential trace divalent cations, as well as highly toxic ones; this competition increases strain on the kidneys exposed to toxic heavy metals (Barbier et al., 2005; Ballatori, 2002). DMT1 has been shown to transport Fe, Zn, Mn, Co, Cd, Cu, Ni, and Pb via a proton-coupled, membrane potential dependant mechanism (Ballatori, 2002). Some toxic metals can also enter a cell by forming complexes that mimic endogenous molecules in their structure. Arsenate and vanadate, for example, act as phosphate mimics both for transport and metabolism, assaulting cellular function by the same mechanism as their initial entry; cromate, selenite and molybdate mimic sulfate in a similar way (Ballatori, 2002). Many of the identified transporters fooled by this mimicry have been localized to the brush border membrane of the renal proximal tubule and epithelial cells. Some divalent metals such as Cd, Ba, and Sr have been shown to enter cells through voltage gated calcium channels. Another important example focused on by Ballatori (2002) is the action of inorganic mercury and methyl mercury (MeHg) that were shown to have high affinity for reduced sulfhydryl groups. These groups are seen on the amino acid cysteine, and importantly on glutathione (GSH), a vital enzymatic antioxidant. MeHg mimics methionine to enter the cell, after which it binds to GSH, and interferes with ATP production (Ballatori, 2002). Uranium has been shown to enter the blood rapidly and then either form stable complexes with plasma proteins, due to its high affinity for phosphate, carboxyl and hydroxyl groups, or binds to bicarbonate in the blood (Keith et al., 2013). In the kidneys, uranium can be released from bicarbonate to combine with other small proteins in the kidney tubular walls, disrupting cellular function (Keith et al., 2013). Uranium has been seen to enter the glomerulus, where it is filtered, via endocytosis as UO+2 binding to anionic sites of proximal tubular epithelial brush borders (Shaki et al., 2012).
To further understand the mode of action of heavy metals within the kidneys, many studies have been conducted to determine the specific region primarily damaged. It is also important to note that variation of results may be found in some studies as experimental conditions as well as other factors may influence the mode of action of some metals. Zamora et al. (1998) found that kidney function decrease and cytotoxicity increase were correlated with uranium ingestion. However, no glomerular injury was detected, indicating that chronic uranium ingestion in rats (0.004 µg/kg to 9 µg/kg body weight) damages the proximal tubule and not the glomerulus (Zamora et al., 1998). Homma-Takeda et al. (2013) identifies the kidneys as the major site of depleted uranium toxicity. Studying the kidneys of rats of varying ages, exposed to 0.1-2mg/kg uranyl acetate, they found that the younger kidneys did not flush the uranium out as well. Accumulation of uranium and its damages was seen in the S3 segment of the proximal tubules (Homma-Takeda et al., 2013). Shaki et al. (2012), assessed the mechanism of depleted uranium-induced nephrotoxicity that revealed damage to the mitochondria isolated from uranyl acetate treated rat kidney cells. The damage included oxidative stress, mitochondrial swelling, mitochondrial membrane potential collapse, cytochrome C release, impaired ATP production, and damage to the electron transport chain complexes. Utilizing rat renal brush border vesicles, Goldman et al. (2006) found that exposure to uranyl acetate induced decreased rates of glucose transport, in part due to a decreased number of sodium-coupled glucose transporters; this decreased the ability of the kidneys to reabsorb glucose properly. Berradi et al. (2008) assessed the red blood cell (RBC) count of rats drinking water containing 40mg DU/L and found that chronic exposure to DU causes RBC reduction, pointing to nephrotoxicity as the kidneys play a major role in RBC synthesis. Heavy metals consistently aggregate in the kidneys, and more specifically in the S3 segment of the proximal tubules. Evidence also suggests that uranium and other heavy metals induce nephrotoxicity after endocytosis into cells by disrupting the electron transport chain, inducing oxidative stress. The oxidative stress leads to mitochondrial dysfunction followed by, apoptosis at low doses of uranium and necrosis at high doses of uranium. Finally, this induces renal injury and tissue damage to the proximal tubules, or nephrotoxicity.

How it is measured or detected:
Assay Type & Measured Content | Description | Dose Range Studied | Assay Characteristics (Length/Ease of use/Accuracy)
Kidney Function Assay Measuring total urinary protein, albumin, transferrin, b2-microglobulin, retinolbinding protein, brush border tubular antigens, N-acetyl-b-Dglucosaminidase activity, serum and urinary creatine (de Burbure et al., 2003) | “All analyses of a given parameter were performed under similar experimental conditions in the same laboratories within 6mo of collection. Total urinary protein (Prot-T-U) was determined by the Coomassie blue G250 binding method. Albumin (Alb-U), transferrin (Transf-U), β2-microglobulin (β2m-U), and retinolbinding protein (RBP-U) in urine were quantified by latex immunoassay (Bernard & Lauwerys, 1983). Acceptable limits for precision and accuracy of measurements and external quality controls were the same as those described in the Cadmibel study (Lauwerys et al., 1990). The brush border tubular antigens (BBA-U) were analyzed by a sandwich enzyme-linked immunoassay using monoclonal antibodies (Mutti et al., 1985). The total activity of N-acetyl-β-Dglucosaminidase (NAG-T-U) in urine was determined colorimetrically using a kit (PPR Diagnostics Ltd.) as described elsewhere (Price et al., 1996). Only total NAG (NAG-T) was used for the purpose of this study. Serum and urinary creatinine (Creat-U) were measured by the methods of Heinegard and Tiderström (1973), and Jaffé, respectively (Henry, 1965).” (de Burbure et al., 2003) | “The soil contamination in the area varied from 100 to 1700ppm lead (with values higher than 1000ppm in the immediate vicinity of the factories), 0.7 to 233ppm cadmium, and 101 to 22,257ppm zinc, with the highest concentrations being recorded within 500 m of the 2 factories” |
NAG Assay Measuring N-acetyl-b-D-Glucosaminidase urinary content (Lim et al., 2016) | “Urinary NAG activity was measured by using NAG Quantitative Kit (Shionogi, Osaka, Japan). After storing a synthetic substrate solution (1 mL) at 37°C for five minutes, the solution was mixed with the supernatant of the urine samples (50 mL) received after centrifugation. After storing it at 37°C for 15 min, stopping solution (2 mL) was added to and mixed with it. By using a spectrophotometer, its fluorescence intensities were measured with a wavelength of 580 nm (13,14). Urinary β2-MG was measured by using Enzygnost β2-MG Micro Kit (Behring Institute, Mannheim, Germany). Its method used the principle of solid phase enzyme-linked immunosorbent assay (ELISA). Monoclonal anti-β2-MG antibody and anti-2-MG-horseradish peroxidase conjugate solution were used. After that, color intensities were measured with a wavelength of 450 nm by using a spectrophotometer (13,14).” (Lim et al., 2016) | Pb: 0.0221ppm (converted from blood Pb µg/dL) Cd: 1.08ppm (converted from Urinary Cd μg/g creatinine) | Fast, easy, accurate
Kidney Dysfunction Assay Measuring BUN and creatinine serum blood levels (Shaki et al., 2012) | “For studies in vivo rats were fasted overnight, then animals were divided into two groups, with six rats in each group. The control group (vehicle) received a single intraperitoneal (i.p.) injection of saline solution (1 ml per 100 g body weight). Uranyl acetate was dissolved in normal saline. Rats were treated with single intraperitoneal (i.p.) injections of UA in doses 0.5, 1 and 2 mg/kg body weight. These dosages was selected based on previous studies [28], which is sufficient to induce oxidative stress in kidney without causing death and none died within the duration of experiments. Blood urea nitrogen (BUN) and creatinine, marker of kidney dysfunction, were determined by commercial reagents (obtained from Parsazmoon Co., Iran). The rats were killed by decapitation 24 h after injection. The kidney were immediately removed and placed in ice-cold mitochondria isolation medium (0.225 M D-mannitol, 75 mM sucrose, and 0.2 mM EDTA, pH=7.4)” (Shaki et al., 2012) | Control, 0.5, 1, 2 mg/kg Uranyl Acetate (UA) | Fast, easy, medium accuracy

Taxonomic applicability:
Higher order animals (mammals) with functional and complete kidneys

References:
Al Dera, H. S. (2016). Protective effect of resveratrol against aluminum chloride induced nephrotoxicity in rats. Saudi Med J, 37(4), 369-378. doi:10.15537/smj.2016.4.13611
Andjelkovic, M., Djordjevic, A. B., Antonijevic, E., Antonijevic, B., Stanic, M., Kotur-Stevuljevic, J., . . . Bulat, Z. (2019). Toxic effect of acute cadmium and lead exposure in rat blood, liver, and kidney. International Journal of Environmental Research and Public Health, 16, 247. doi:10.3390/ijerph16020274
Arzuaga , X., Rieth, S. H., Bathija, A. & Cooper, G. S. (2010) Renal Effects of Exposure to Natural and Depleted Uranium: A Review of the Epidemiologic and Experimental Data, Journal of Toxicology and Environmental Health, Part B, 13:7-8, 527-545, DOI:10.1080/10937404.2010.509015
Ballatori, N. (2002). Transport of toxic metals by molecular mimicry. Environmental Health Perspectives, 110, 689-694. doi:10.1289/ehp.02110s5689
Barnes, P., Yeboah, J. K., Gbedema, W., Saahene, R. O., & Amoani, B. (2020). Ameliorative effect of vernonia amygdalina plant extract on heavy metal-induced LIver and kidney dysfunction in rats. Advances in Pharmacological and Pharmaceutical Sciences, 2020, 1-7. doi:10.1155/2020/2976905
Barbier, O., Jcquillet, G., Tauc, M., Cougnon, M., & Poujeol, P. (2005). Effect of heavy metals on, and handling by, the kidney. Nephron Physiology, 99, 105-110. doi:10.1159/000083981
Bonventre, J. V., Vaidya, V. S., Schmouder, R., Feig, P., & Dieterle, F. (2010). Next-generation biomarkers for detecting kidney toxicity. Nature biotechnology, 28(5), 436–440. https://doi.org/10.1038/nbt0510-436
Brzoska, M. M., Kaminski, M., Supernak-Bobko, D., Zwierz, K., & Moniuszko-Jakoniuk, J. (2003). Changes in the strucutre and function of the kidney of rats chronically exposed to cadmium. I. biochemical and histopathological studies. Arch.Toxicol., 77, 344-352. doi:10.1007/s00204-003-0451-1
Buelna-Chontal, M., Franco, M., Hernandez-Esquivel, L., Pavon, N., Rodriguez-Zalvala, J. S., Correa, F., . . . Chavez, E. (2017). CDP-choline circumvents mercury-induced mitochondrial damage and renal dysfunction. Cell Biology International, 41, 1356-1366. doi:10.1002/cbin.10871
Chtourou, Y., Garoui, E. m., Boudawara, T., & Zeghal, N. (2014). Protective role of silymarin against manganese-induced nephrotoxicity and oxidative stress in rat. Environ Toxicol, 29, 1147-1154. doi:10.1002/tox.21845
Durante, P., Romero, F., Perez, M., Chavez, M., & Parra, G. (2010). Effect of uric acid on nephrotoxicity induced by mercuric chloride in rats. Toxicology and Industrial Health, 26(3), 163-174. doi:10.1177/0748233710362377
García-Niño, W. R., Tapia, E., Zazueta, C., Zatarain-Barrón, Z. L., Hernández-Pando, R., Vega-García, C. C., & Pedraza-Chaverrí, J. (2013). Curcumin pretreatment prevents potassium dichromate-induced hepatotoxicity, oxidative stress, decreased respiratory complex I activity, and membrane permeability transition pore opening. Evidence-Based Complementary and Alternative Medicine, (424692), 1-19. doi:10.1155/2013/424692
Goldman, M., Yaari, A., Doshnitzki, Z., Cohen-Luria, R., & Moran, A. (2006). Nephrotoxicity of uranyl acetate: Effect on rat kidney brush border membrane vesicles. Archives of Toxicology, 80(7), 387-393. doi:10.1007/s00204-006-0064-6
Homma-Takeda S, Kokubo T, Terada Y, Suzuki K, Ueno S, Hayao T, Inoue T, Kitahara K, Blyth BJ, Nishimura M, Shimada Y. Uranium dynamics and developmental sensitivity in rat kidney. J Appl Toxicol. 2013 Jul;33(7):685-94. doi: 10.1002/jat.2870. Epub 2013 Apr 26. PMID: 23619997.
Keith, S., Faroon, O., N., R., Scinicariello, F., Wilbur, S., Ingerman, L., . . . Diamond, G. (2013). Toxicological profile for uranium. U.S. Department of Health and Human Services. Agency for Toxic Substances and Disease Registry.
Kharroubi, W., Dhibi, M., Mekni, M., Haouas, Z., Chreif, I., Neffati, F., . . . Sakly, R. (2014). Sodium arsenate induce changes in fatty acids profiles and oxidative damage in kidney of rats. Environ Sci Pollut Res, 21, 12040-12049. doi:10.1007/s11356-014-3142-y
Lunyera, J., & Smith, S. R. (2017). Heavy metal nephropathy: Considerations for exposure analysis. Kidney International, 92, 548-550. doi:http://dx.doi.org/10.1016/j.kint.2017.04.043
Sabath, E., & Robles-Osorio, M. L. (2012). Renal health and the environment: Heavy metal nephrotoxicity. Revista Nefrologia, doi:10.3265/Nefrologia.pre2012.Jan.10928
Santos, N. A. G., Catão, C. S., Martins, N. M., Curti, C., Bianchi, M. L. P., & Santos, A. C. (2007). Cisplatin-induced nephrotoxicity is associated with oxidative stress, redox state unbalance, impairment of energetic metabolism and apoptosis in rat kidney mitochondria. Archives of Toxicology, 81(7), 495-504. doi:10.1007/s00204-006-0173-2
Shaki, F., Hosseini, M. J., Ghazi-Khansari, M., & Pourahmad, J. (2012). Toxicity of depleted uranium on isolated rat kidney mitochondria. Biochimica Et Biophysica Acta - General Subjects, 1820(12), 1940-1950. doi:10.1016/j.bbagen.2012.08.015
Soussi, A., Gargouri, M., & El Feki, A. (2018). Effects of co-exposure to lead and zinc on redox status, kidney variables and histopathology in adult albino rats. Toxicology and Industrial Health, 34(7), 469-480. doi:10.1177/0748233718770293
Spreckelmeyer, S., Estrada-Ortiz, N., Prins, G. G. H., van der Zee, M., Gammelgaard, B., Sturup, S., . . . Casini, A. (2017). On the toxicity and transportation mechanisms of cisplatin in kidney tissues in comparison to a gold-based cytotoxic agent. Metallomics, 9, 1786. doi:10.1039/c7mt00271h
Turk, E., Kandemir, F. M., Yildirim, S., Caglayan, C., Kucukler, S., & Kuzu, M. (2019). Protective effect of hesperidin on sodium arsenite-induced nephrotoxicity and hepatotoxicity in rats. Biological Trace Element Research, 189, 95-108. doi:10.1007/s12011-018-1443-6
Weber, E. J., Himmelfarb, J., & Kelly, E. J. (2017). Concise review: Current emerging biomarkers of nephrotoxicity. Curr Opin Toxicol., 4, 16-21. doi:10.1016/j.cotox.2017.03.002
Yeh, Y., Lee, Y., Hsieh, Y., & Hwang, D. (2011). Dietary taurine reduces zinc-induced toxicity in male wistar rats. Journal of Food Science, 76(4), 90-98. doi:10.1111/j.1750-3841.2011.02110.x
Zamora, L. M., Tracy, B. L., Zielinski, J. M., Meyerhof, D. P., & Moss, M. A. (1998). Chronic ingestion of uranium in drinking water: A study of kidney bioeffects in humans. Toxicological Sciences, 43(1), 68-77. doi:10.1006/toxs.1998.242